Reaction: 300 alpha-maltotriose + 100 D-maltose + 100 D-glucose = Starch n=1200 repeat units (300 repeat units amylose, 900 repeat units amylopectin, corresponds to potatoe starch) + 499 H2O
Not balanced or not checked.
Compounds:
- alpha-maltotriose (MNXM1104527; chebi:27931), C18H32O16, charge 0, SMILES OC[C@H]1O[C@H](O[C@H]2[C@H](O)[C@@H](O)[C@@H](O[C@H]3[C@H](O)[C@@H](O)[C@@H](O)O[C@@H]3CO)O[C@@H]2CO)[C@H](O)[C@@H](O)[C@@H]1O
- D-maltose (MNXM1106000; chebi:17306), C12H22O11, charge 0, SMILES OC[C@H]1O[C@H](O[C@H]2[C@H](O)[C@@H](O)C(O)O[C@@H]2CO)[C@H](O)[C@@H](O)[C@@H]1O
- D-glucose (MNXM1364061; chebi:4167), C6H12O6, charge 0, SMILES OC[C@H]1OC(O)[C@H](O)[C@@H](O)[C@@H]1O
- Starch n=1200 repeat units (300 repeat units amylose, 900 repeat units amylopectin, corresponds to potatoe starch) (MNXM148510; biggM:starch1200)
- H2O (WATER; mnx:WATER), H2O, charge 0, SMILES [H]O[H]

The same reaction in each source database:
- BiGG: 100 D-Glucose + 100 Maltose C12H22O11 + 300 Maltotriose C18H32O16 = 499 H2O H2O + Starch n=1200 repeat units (300 repeat units amylose, 900 repeat units amylopectin, corresponds to potatoe starch)

Names: Starch hydrolysis by alpha-1,4-amylase and alpha-1,6 pullulanase

Source identifiers: BiGG AMYe
MetaNetX MNXR95835
